SFA1 (SGD:S000002327)
Organism: Saccharomyces cerevisiae S288C
Type: Gene Ontology causal activity model

Annotated activities:
- SFA1 has S-(hydroxymethyl)glutathione dehydrogenase [NAD(P)+] activity [PMID 8483449]
- SFA1 has alcohol dehydrogenase (NAD+) activity [PMID 12499363, PMID 8483449]
- SFA1 has hydroxymethylfurfural reductase (NADH) activity [PMID 16652391]
- SFA1 acts in furaldehyde metabolic process [PMID 16652391]
- SFA1 acts in L-leucine catabolic process [PMID 12499363]
- SFA1 acts in formaldehyde catabolic process [PMID 8483449]
- SFA1 has zinc ion binding [PMID 30358795]
Other statements:
- SFA1 (located in cytoplasm) [PMID 14562095]
- SFA1 (located in mitochondrion) [PMID 14576278]
- SFA1 (located in mitochondrion) [PMID 16823961]